Organism: Escherichia coli K-12 MG1655
EC: 2.1.1.297
Location: Cytoplasmic
General function: Translation, ribosomal structure and biogenesis
Specific function: Methylates the translation termination release factor RF1/PrfA on 'Gln-235' and RF2/PrfB on 'Gln-252'

## Metabolites
S-Adenosylhomocysteine; S-Adenosylmethionine

## Gene Ontology
Function: binding; catalytic activity; methyltransferase activity; nucleic acid binding; protein methyltransferase activity; transferase activity; transferase activity, transferring one-carbon groups
Process: cellular metabolic process; macromolecule metabolic process; macromolecule modification; metabolic process; methylation; one-carbon metabolic process; post-translational protein modification; protein amino acid alkylation; protein amino acid methylation; protein modification process

## References
PMID 9278503, PMID 16364916, PMID 16738553, PMID 11805295, PMID 7883187, PMID 8905232, PMID 7543480, PMID 15223314

Protein: Protein methyltransferase hemK (hemK, b1212, UniProt P0ACC1); also called M.EcoKHemKP, Protein-(glutamine-N(5)) MTase hemK, Protein-glutamine N-methyltransferase hemK